ZNF600 (zinc finger protein 600)
Signalling relations curated in SPIKE. Organism: Homo sapiens.

Upstream: ATM regulates (effect not stated) ZNF600 by phosphorylation [Matsuoka 2007, PMID 17525332]
Interacts with: MAPK6 (Y2H) [PMID 20936779]